Organism: Haemophilus influenzae (strain ATCC 51907 / DSM 11121 / KW20 / Rd)

Member: S-adenosylmethionine:tRNA ribosyltransferase-isomerase, gene queA (HI_0245), UniProt P44595, EC 2.4.99.17
  7-aminomethyl-7-carbaguanosine(34) in tRNA + S-adenosyl-L-methionine = epoxyqueuosine(34) in tRNA + adenine + L-methionine + 2 H(+) [RHEA:32155]
  Location: Cytoplasm
  Evidence for the pathway: by sequence model
Member: NADPH-dependent 7-cyano-7-deazaguanine reductase, gene queF (HI_1291), UniProt P44153, EC 1.7.1.13
  7-aminomethyl-7-carbaguanine + 2 NADP(+) = 7-cyano-7-carbaguanine + 2 NADPH + 3 H(+) [RHEA:13409]
  Location: Cytoplasm
  Function: Catalyzes the NADPH-dependent reduction of 7-cyano-7-deazaguanine (preQ0) to 7-aminomethyl-7-deazaguanine (preQ1).
  Evidence for the pathway: by sequence model
Member: Epoxyqueuosine reductase QueH, gene queH (HI_0882), UniProt P44068, EC 1.17.99.6
  epoxyqueuosine(34) in tRNA + AH2 = queuosine(34) in tRNA + A + H2O [RHEA:32159]
  Evidence for the pathway: by sequence model
Member: Queuine tRNA-ribosyltransferase, gene tgt (HI_0244), UniProt P44594, EC 2.4.2.29
  7-aminomethyl-7-carbaguanine + guanosine(34) in tRNA = 7-aminomethyl-7-carbaguanosine(34) in tRNA + guanine [RHEA:24104]
  Cofactors: Zn(2+)
  Evidence for the pathway: by sequence model

Pathway: tRNA-queuosine biosynthesis (trna modification) in Haemophilus influenzae (strain ATCC 51907 / DSM 11121 / KW20 / Rd).
